Organism: Francisella tularensis subsp. mediasiatica (strain FSC147)

Sub-pathway: malonyl-CoA from acetyl-CoA
Step 1 of 1: Acetyl-coenzyme A carboxylase carboxyl transferase subunit alpha, gene accA (FTM_0399), UniProt B2SEQ7, EC 2.1.3.15
  N(6)-carboxybiotinyl-L-lysyl-[protein] + acetyl-CoA = N(6)-biotinyl-L-lysyl-[protein] + malonyl-CoA [RHEA:54728]
  Location: Cytoplasm
  Evidence for the pathway: by sequence model

Pathway: malonyl-CoA biosynthesis (lipid metabolism) in Francisella tularensis subsp. mediasiatica (strain FSC147).
